Pathway figure: Biosynthetic pathway for very-long-chain fatty acids (VLCFA), the dicarboxylic acid 20:4 (DCA 20:4), and the very-long-chain dicarboxylic acid 28:4 (VLDCA 28:4)
Paper: Endogenous Anti-Inflammatory Very-Long-Chain Dicarboxylic Acids: Potential Chemopreventive Lipids . Paul L. Wood. Metabolites. 2018 Dec;8(4):76. PMC6315409, F3
Candidate Homo sapiens genes, from OCR of the figure and alias matching: ELOVL2, ELOVL5, ELOVL3, ELOVL1, ELOVL4

Caption: Biosynthetic pathway for very-long-chain fatty acids (VLCFA), the dicarboxylic acid 20:4 (DCA 20:4), and the very-long-chain dicarboxylic acid 28:4 (VLDCA 28:4). COX, cyclooxygenase; CYP, cytochrome P450; ELOVL, elongation of very-long-chain fatty acids; FALDH, fatty aldehyde dehydrogenase.
